Pathway figure: Self-Renewal of Macrophages: Tumor-Released Factors and Signaling Pathways
Paper: Self-Renewal of Macrophages: Tumor-Released Factors and Signaling Pathways. Serena Filiberti, et al. Biomedicines. 2022 Nov;10(11):2709. PMC9687165, F3
Automatic matches of the figure's words to Homo sapiens gene names (unchecked): CSF1R, SIRT1, MAFB, ADO, KLF4, STAT6, JAK2

Caption: Signaling pathway involved in macrophage self-renewal. In response to CSF-1 and GM-CSF, SIRT1 regulates macrophage self-renewal through c-Myc and E2F-dependent pathways []. Soluble CSF-1R ligands (CSF1 and IL-34) trigger the Ras/MEK1/2/ERK1/2 pathway, which, in turn, activates Ets transcription factors increasing the expression of cyclin-D and c-Myc [,]. In addition, by recruiting Src family kinases (SFK), CSF-1R also induces the MEK5/ERK5 pathway leading to macrophage proliferation []. Indeed, MEK5/ERK5 activation support TAMs proliferation by suppressing p21 expression []. IL-4 can induce macrophage proliferation through STAT6-mediated transcription [] and activates PI3K/AKT signaling, which is important for its pro-proliferative activity []. In response to GM-CSF, the JAK2/STAT5 pathway is triggered inducing macrophage proliferation [,]. Moreover, IL-4 and GM-CSF activate Ets, c-Myc, and KLF4 by inhibiting c-Maf and MafB expression downstream of the Bhlhe40/41 transcription factors [,] and work together with the ADO/A2A pathway to induce macrophage self-renewal via PI3K/Akt and MEK1/2/ERK1/2 signaling []. The molecular mechanisms of other signaling pathways, such as TREM2/DAP12, in macrophage proliferation remain to be documented. PI3K, phosphatidylinositol 3-kinase; A2A, ADORA2A adenosine receptor.
